Diacylglycerol kinase alpha (DGKA, UniProt P23743)

Organism: Homo sapiens
EC: 2.7.1.107

Reactions catalysed:
DG(16:0/16:0/0:0) => PA(16:0/16:0)
DG(16:0/16:0/0:0) + Adenosine triphosphate => PA(16:0/16:0) + Adenosine diphosphate

Regulation:
1-phosphatidylinositol 4,5-bisphosphate phosphodiesterase beta1 activates (+) Diacylglycerol kinase alpha
1-phosphatidylinositol 4,5-bisphosphate phosphodiesterase beta-1 activates (+) Diacylglycerol kinase alpha
Phosphatidylinositol 3-kinase (PIK3CA, PIK3R1) activates (+) Diacylglycerol kinase alpha

Function:
Upon cell stimulation converts the second messenger diacylglycerol into phosphatidate, initiating the resynthesis of phosphatidylinositols and attenuating protein kinase C activity